MNXR197463: reaction in the MetaNetX namespace

Reaction: 1-[4,5,7,10-tetrahydroxy-3-(3-oxobutanoyl)anthracen-2-yl]pentane-1,2,4-trione (MNXM1372601) + O2 (MNXM735438) = premithramycinone G (MNXM98910) + H2O (WATER)
Mass and charge balanced.
Compounds:
- 1-[4,5,7,10-tetrahydroxy-3-(3-oxobutanoyl)anthracen-2-yl]pentane-1,2,4-trione (MNXM1372601; metacycM:CPD-14365), C23H16O9, charge -2, SMILES CC(=O)[CH-]C(=O)C(=O)C1=CC2=C(C([O-])=C1C(=O)CC(C)=O)C(O)=C1C(O)=CC(O)=CC1=C2
- O2 (MNXM735438; chebi:15379), O2, charge 0, SMILES O=O
- premithramycinone G (MNXM98910; metacycM:CPD-14366), C23H14O10, charge -2, SMILES CC(=O)CC(=O)C1(O)C2=CC3=C(C(=O)C4=C(C=C([O-])C=C4O)C3=O)C(O)=C2C([O-])=C1C(C)=O
- H2O (WATER; mnx:WATER), H2O, charge 0, SMILES [H]O[H]

The same reaction in each source database:
- MetaCyc RXN-13393: 1-[4,5,7,10-tetrahydroxy-3-(3-oxobutanoyl)anthracen-2-yl]pentane-1,2,4-trione + dioxygen => premithramycinone G + H2O
